MNXR155691: DCMP deaminase

Reaction: H(+) + dCMP + H2O = dUMP + NH4(+)
Mass and charge balanced.
Compounds:
- H(+) (MNXM1; mnx:PROTON), H, charge 1, SMILES [H+]
- dCMP (MNXM266; chebi:57566), C9H12N3O7P, charge -2, SMILES NC1=NC(=O)N([C@H]2C[C@H](O)[C@@H](COP(=O)([O-])[O-])O2)C=C1
- H2O (WATER; mnx:WATER), H2O, charge 0, SMILES [H]O[H]
- dUMP (MNXM234; chebi:246422), C9H11N2O8P, charge -2, SMILES O=C1C=CN([C@H]2C[C@H](O)[C@@H](COP(=O)([O-])[O-])O2)C(=O)N1
- NH4(+) (MNXM729302; chebi:28938), H4N, charge 1, SMILES [H][N+]([H])([H])[H]
EC numbers: 3.5.4.12 (dCMP deaminase)

The same reaction in each source database:
- BiGG DCMPDA (DCMP deaminase): DUMP C9H11N2O8P + Ammonium = DCMP C9H12N3O7P + H+ + H2O H2O
- BiGG DCMPDA_1 (DCMP deaminase): DUMP C9H11N2O8P + Ammonia = DCMP C9H12N3O7P + H2O H2O
- KEGG R01663 (dCMP aminohydrolase): dCMP + H2O <=> dUMP + Ammonia
- MetaCyc DCMP-DEAMINASE-RXN: H+ + dCMP + H2O => ammonium + dUMP
- Rhea 22924: dCMP + H2O + H(+) = dUMP + NH4(+)
- SABIO-RK 363: H2O + dCMP = NH3 + dUMP
- ModelSEED rxn01217 (dCMP aminohydrolase; Deoxycytidylate deaminase; R01663; dCMP deaminase; deoxy-CMP-deaminase; deoxycytidine monophosphate deaminase; deoxycytidine-5'-monophosphate aminohydrolase; deoxycytidine-5'-phosphate deaminase; deoxycytidylate aminohydrolase; deoxycytidylate deaminase): H2O + H+ + dCMP = NH3 + dUMP
- ModelSEED rxn30074 (dCMP deaminase; DCMPDA; Deoxycytidylate deaminase; dCMP aminohydrolase; deoxy-CMP-deaminase; deoxycytidine monophosphate deaminase; deoxycytidine-5'-monophosphate aminohydrolase; deoxycytidine-5'-phosphate deaminase; deoxycytidylate aminohydrolase; deoxycytidylate deaminase): H2O + H+ + dCMP = NH3 + dUMP
- ModelSEED rxn31917 (dCMP aminohydrolase; Deoxycytidylate deaminase; dCMP deaminase; deoxy-CMP-deaminase; deoxycytidine monophosphate deaminase; deoxycytidine-5'-monophosphate aminohydrolase; deoxycytidine-5'-phosphate deaminase; deoxycytidylate aminohydrolase; deoxycytidylate deaminase; rxn660_v): H2O + H+ + dCMP = NH3 + dUMP
- VMH DCMPDA: Water + h + dCMP => Ammonium + dUMP
- VMH DCMPDAi: h + Water + dCMP => Ammonium + dUMP
